Decrease, Photosynthesis leads to Decrease, Population growth rate
Key event relationship 3612, AOP-Wiki
Upstream event: Decrease, Photosynthesis
Downstream event: Decrease, Population growth rate

Part of:
- Deposition of ionizing energy leading to population decline via inhibition of photosynthesis (AOP 386)